# NPNT+FRAS1+FREM2
Organism: Homo sapiens

Receptors in cell-cell communication lists:
ITGA8+ITGB1: listed by CellChatDB v2; NPNT signalling; ecm-receptor; KEGG: hsa04512